Vincristine
Rattus norvegicus, Comparative Toxicogenomics Database, MeSH D014750

Vincristine results in increased expression of mRNA:
- Ccl2, Cd14, Cd36, Cdkn1a, Cp, Ednrb, Eprs1, F3, Fcgr2b, Gadd45a, Gadd45b, Gadd45g, Hmox1, Icam1, Il1b, Myc, Nbn, Plat, Plaur, Ppp1r15a, Rassf1, S100a8, S100a9, Sele, Serpine1, Sesn1, Spon1, Thbs1, Timp1, Tpd52l1, Vcam1, Vwf (PMID 20624997)
- Atf6, Bax, Eif2ak3, Ern1, Hspa5 (PMID 33038355)
- Abcb1a, Abcc1 (PMID 16221289)
- Casp3, Tnf (PMID 29958920)
- Sarm1 (PMID 34939713)

Vincristine results in decreased expression of mRNA:
- Ak1, Apln, Esm1, Gas7, Inha, Tuba1b, Tuba4a, Tubb4b, Tubb5, Tubg1, Vegfa (PMID 20624997)
- Akt1, Akt2, Bcl2, Foxo1 (PMID 33038355)
- Nfe2l2 (PMID 34939713)

Vincristine results in increased expression of protein:
- Il1b, Nefl, Rela (PMID 34939713)
- Fos, Htr2a (PMID 18930597)
- Il2, Tnf (PMID 24374478)
- Map1lc3b, Stat3 (PMID 36808657)
- Casp3 (PMID 29958920)
- Gfap (PMID 33038355)
- Tnni3 (PMID 20624997)
- Uchl1 (PMID 16797537)

Vincristine results in decreased expression of protein:
- Hdac1, Hdac4, Hmgb1 (PMID 27474498)
- Hmox1, Ppargc1a, Sirt1 (PMID 36808657)
- Ache (PMID 8413926)
- Cat (PMID 26102012)
- Nfe2l2 (PMID 33038355)

Vincristine results in decreased activity of protein:
- Hmox1, Nqo1 (PMID 33038355)
- Cat (PMID 36808657)

Vincristine results in increased cleavage of protein:
- Casp3 (PMID 20624997)

Vincristine results in increased activity of protein:
- Gpt (PMID 36808657)

Vincristine results in decreased susceptibility to protein:
- Ngf (PMID 11991087)

Vincristine results in increased phosphorylation of protein:
- Rela (PMID 29958920)

Interactions in context:
- ABCB1B protein affects the uptake of Vincristine (PMID 11934808)
- [Genistein results in decreased activity of ABCC1 protein] which results in increased uptake of Vincristine (PMID 12893836)
- [Indomethacin results in decreased activity of ABCC1 protein] which results in increased uptake of Vincristine (PMID 12893836)
- [Probenecid results in decreased activity of ABCC1 protein] which results in increased uptake of Vincristine (PMID 12893836)
- [Sulfinpyrazone results in decreased activity of ABCC1 protein] which results in increased uptake of Vincristine (PMID 12893836)
- [verlukast results in decreased activity of ABCC1 protein] which results in increased uptake of Vincristine (PMID 12893836)
- xaliproden inhibits the reaction [Vincristine results in decreased expression of ACHE protein] (PMID 8413926)
- Quercetin inhibits the reaction [Vincristine results in decreased expression of AKT1 mRNA] (PMID 33038355)
- Quercetin inhibits the reaction [Vincristine results in decreased expression of AKT2 mRNA] (PMID 33038355)
- Quercetin inhibits the reaction [Vincristine results in increased expression of ATF6 mRNA] (PMID 33038355)
- Quercetin inhibits the reaction [Vincristine results in increased expression of BAX mRNA] (PMID 33038355)
- Quercetin inhibits the reaction [Vincristine results in decreased expression of BCL2 mRNA] (PMID 33038355)
- [HOE 140, desArg(10)- binds to and results in decreased activity of BDKRB1 protein] which results in decreased susceptibility to Vincristine (PMID 17989505)
- [icatibant binds to and results in decreased activity of BDKRB2 protein] which results in decreased susceptibility to Vincristine (PMID 17989505)
- coenzyme Q10 inhibits the reaction [Vincristine results in increased expression of CASP3 protein] (PMID 34939713)
- Quercetin inhibits the reaction [Vincristine results in increased expression of CASP3 mRNA] (PMID 33038355)
- Quercetin inhibits the reaction [Vincristine results in increased expression of CASP3 protein] (PMID 33038355)
- Sumatriptan inhibits the reaction [Vincristine results in increased expression of CASP3 mRNA] (PMID 29958920)
- Sumatriptan inhibits the reaction [Vincristine results in increased expression of CASP3 protein] (PMID 29958920)
- Quercetin inhibits the reaction [Vincristine results in decreased activity of CAT protein] (PMID 36808657)
- tetrahydrocurcumin inhibits the reaction [Vincristine results in decreased expression of CAT protein] (PMID 26102012)
- Vincristine inhibits the reaction [Isoproterenol results in decreased activity of CAT protein] (PMID 25537132)
- Vincristine inhibits the reaction [Isoproterenol results in decreased expression of CAT protein] (PMID 24201307)
- Quercetin inhibits the reaction [Vincristine results in increased expression of EIF2AK3 mRNA] (PMID 33038355)
- Quercetin inhibits the reaction [Vincristine results in increased expression of ERN1 mRNA] (PMID 33038355)
- Quercetin inhibits the reaction [Vincristine results in decreased expression of FOXO1 mRNA] (PMID 33038355)
- Quercetin inhibits the reaction [Vincristine results in increased expression of GFAP protein] (PMID 33038355)
- Quercetin inhibits the reaction [Vincristine results in increased activity of GPT protein] (PMID 36808657)
- Quercetin inhibits the reaction [Vincristine results in decreased activity of HMOX1 protein] (PMID 33038355)
- Quercetin inhibits the reaction [Vincristine results in decreased expression of HMOX1 protein] (PMID 36808657)
- Quercetin inhibits the reaction [Vincristine results in increased expression of HSPA5 mRNA] (PMID 33038355)
- [alpha-phenyl-1-(2-phenylethyl)-4-piperidinemethanol binds to and results in decreased activity of HTR2A protein] which results in decreased susceptibility to Vincristine (PMID 18930597)
- coenzyme Q10 inhibits the reaction [Vincristine results in increased expression of IL1B protein] (PMID 34939713)
- Sumatriptan inhibits the reaction [Vincristine results in increased expression of IL1B mRNA] (PMID 29958920)
- Tropisetron inhibits the reaction [Vincristine results in increased expression of IL2 protein] (PMID 24374478)
- IL6 protein affects the susceptibility to Vincristine (PMID 18270703)
- Quercetin inhibits the reaction [Vincristine results in increased expression of MAP1LC3B protein] (PMID 36808657)
- coenzyme Q10 inhibits the reaction [Vincristine results in increased expression of NEFL protein] (PMID 34939713)
- coenzyme Q10 inhibits the reaction [Vincristine results in decreased expression of NFE2L2 mRNA] (PMID 34939713)
- Quercetin inhibits the reaction [Vincristine results in decreased expression of NFE2L2 protein] (PMID 33038355, 36808657)
- Bicuculline inhibits the reaction [Propofol inhibits the reaction [Vincristine results in decreased susceptibility to NGF protein]] (PMID 11991087)
- Bicuculline inhibits the reaction [Thiopental inhibits the reaction [Vincristine results in decreased susceptibility to NGF protein]] (PMID 11991087)
- NGF protein results in decreased susceptibility to Vincristine (PMID 10553948, 9622663)
- Propofol inhibits the reaction [Vincristine results in decreased susceptibility to NGF protein] (PMID 11991087)
- Thiopental inhibits the reaction [Vincristine results in decreased susceptibility to NGF protein] (PMID 11991087)
- Quercetin inhibits the reaction [Vincristine results in decreased activity of NQO1 protein] (PMID 33038355)
- [(N-(1-(((cyanoimino)(5-quinolinylamino) methyl) amino)-2,2-dimethylpropyl)-2-(3,4-dimethoxyphenyl)acetamide) binds to and results in decreased activity of P2RX7 protein] which results in decreased susceptibility to Vincristine (PMID 16982702)
- Quercetin inhibits the reaction [Vincristine results in decreased expression of PPARGC1A protein] (PMID 36808657)
- PRKCE protein results in increased susceptibility to Vincristine (PMID 12809704)
- coenzyme Q10 inhibits the reaction [Vincristine results in increased expression of RELA protein] (PMID 34939713)
- Sumatriptan inhibits the reaction [Vincristine results in increased phosphorylation of RELA protein] (PMID 29958920)
- coenzyme Q10 inhibits the reaction [Vincristine results in increased expression of SARM1 mRNA] (PMID 34939713)
- Quercetin inhibits the reaction [Vincristine results in decreased expression of SIRT1 protein] (PMID 36808657)
- Quercetin inhibits the reaction [Vincristine results in increased expression of STAT3 protein] (PMID 36808657)
- coenzyme Q10 inhibits the reaction [Vincristine results in increased expression of TNF protein] (PMID 34939713)
- Pregabalin inhibits the reaction [Vincristine results in increased expression of TNF protein] (PMID 26102012)
- Sumatriptan inhibits the reaction [Vincristine results in increased expression of TNF mRNA] (PMID 29958920)
- tetrahydrocurcumin inhibits the reaction [Vincristine results in increased expression of TNF protein] (PMID 26102012)
- Tropisetron inhibits the reaction [Vincristine results in increased expression of TNF protein] (PMID 24374478)
- Vincristine inhibits the reaction [Isoproterenol results in increased secretion of TNNT2 protein] (PMID 25537132)
- TRPV4 protein results in increased susceptibility to Vincristine (PMID 18234883)

Effects on cell and tissue processes:
- Quercetin inhibits the reaction [Vincristine results in increased alkaline phosphatase activity], in Serum (PMID 36808657)
- Vincristine results in increased alkaline phosphatase activity, in Serum (PMID 36808657)
- Quercetin inhibits the reaction [Vincristine results in increased apoptotic chromosome condensation], in Hepatocytes (PMID 36808657)
- Vincristine results in increased apoptotic chromosome condensation, in Hepatocytes (PMID 36808657)
- [Vincristine results in decreased axonal transport] which affects transmission of nerve impulse, in Ganglia, Spinal, Neurons, Cells, Cultured, Axons (PMID 33410881)
- Sumatriptan inhibits the reaction [Vincristine affects behavioral response to pain], in Tail (PMID 29958920)
- Vincristine affects behavioral response to pain, in Tail (PMID 29958920)
- Quercetin inhibits the reaction [[Vincristine results in increased cellular response to DNA damage stimulus] which results in increased abundance of 8-Hydroxy-2'-Deoxyguanosine], in Sciatic Nerve (PMID 33038355)
- Vincristine results in increased cellular response to DNA damage stimulus, in Sciatic Nerve (PMID 33038355)
- [Vincristine results in increased cellular response to DNA damage stimulus] which results in increased abundance of 8-Hydroxy-2'-Deoxyguanosine, in Sciatic Nerve (PMID 33038355)
- Quercetin inhibits the reaction [Vincristine affects cell volume homeostasis], in Hepatocytes (PMID 36808657)
- Vincristine affects cell volume homeostasis, in Hepatocytes (PMID 36808657)
- Quercetin inhibits the reaction [Vincristine results in increased collagen fibril organization], in Liver (PMID 36808657)
- Vincristine results in increased collagen fibril organization, in Liver (PMID 36808657)
- coenzyme Q10 inhibits the reaction [[Vincristine results in increased detection of oxidative stress] which results in increased abundance of 8-Hydroxy-2'-Deoxyguanosine], in Sciatic Nerve (PMID 34939713)
- coenzyme Q10 inhibits the reaction [[Vincristine results in increased detection of oxidative stress] which results in increased abundance of Malondialdehyde], in Sciatic Nerve (PMID 34939713)
- Quercetin inhibits the reaction [[Vincristine results in increased detection of oxidative stress] which results in decreased abundance of Glutathione], in Liver (PMID 36808657)
- Quercetin inhibits the reaction [[Vincristine results in increased detection of oxidative stress] which results in increased abundance of Malondialdehyde], in Liver (PMID 36808657)
- Vincristine results in increased detection of oxidative stress, in Sciatic Nerve (PMID 34939713)
- Vincristine results in increased detection of oxidative stress, in Liver (PMID 36808657)
- [Vincristine results in increased detection of oxidative stress] which results in decreased abundance of Glutathione, in Liver (PMID 36808657)
- [Vincristine results in increased detection of oxidative stress] which results in increased abundance of 8-Hydroxy-2'-Deoxyguanosine, in Sciatic Nerve (PMID 34939713)
- [Vincristine results in increased detection of oxidative stress] which results in increased abundance of Malondialdehyde, in Sciatic Nerve (PMID 34939713)
- [Vincristine results in increased detection of oxidative stress] which results in increased abundance of Malondialdehyde, in Liver (PMID 36808657)
- coenzyme Q10 inhibits the reaction [[Vincristine results in increased detection of temperature stimulus involved in sensory perception of pain] which results in increased sensory perception of cold stimulus], in Foot (PMID 34939713)
- coenzyme Q10 inhibits the reaction [[Vincristine results in increased detection of temperature stimulus involved in sensory perception of pain] which results in increased sensory perception of hot stimulus], in Tail (PMID 34939713)
- Vincristine results in increased detection of temperature stimulus involved in sensory perception of pain, in Tail (PMID 34939713)
- Vincristine results in increased detection of temperature stimulus involved in sensory perception of pain, in Foot (PMID 34939713)
- [Vincristine results in increased detection of temperature stimulus involved in sensory perception of pain] which results in increased sensory perception of cold stimulus, in Foot (PMID 34939713)
- [Vincristine results in increased detection of temperature stimulus involved in sensory perception of pain] which results in increased sensory perception of hot stimulus, in Tail (PMID 34939713)
- coenzyme Q10 inhibits the reaction [[Vincristine affects glutathione metabolic process] which results in decreased abundance of Glutathione], in Sciatic Nerve (PMID 34939713)
- Pregabalin inhibits the reaction [Vincristine affects glutathione metabolic process], in Sciatic Nerve (PMID 26102012)
- Pregabalin inhibits the reaction [[Vincristine affects glutathione metabolic process] which results in decreased abundance of Glutathione], in Sciatic Nerve (PMID 26102012)
- tetrahydrocurcumin inhibits the reaction [Vincristine affects glutathione metabolic process], in Sciatic Nerve (PMID 26102012)
- tetrahydrocurcumin inhibits the reaction [[Vincristine affects glutathione metabolic process] which results in decreased abundance of Glutathione], in Sciatic Nerve (PMID 26102012)
- Vincristine affects glutathione metabolic process, in Sciatic Nerve (PMID 26102012, 34939713)
- Vincristine affects glutathione metabolic process, in Liver (PMID 36808657)
- [Vincristine affects glutathione metabolic process] which results in decreased abundance of Glutathione, in Sciatic Nerve (PMID 26102012, 34939713)
- [Vincristine affects glutathione metabolic process] which results in decreased abundance of Glutathione, in Liver (PMID 36808657)
- Vincristine inhibits the reaction [Isoproterenol affects glutathione metabolic process], in Myocardium (PMID 24201307)
- Vincristine inhibits the reaction [Isoproterenol affects glutathione metabolic process], in Heart (PMID 25537132)
- Vincristine inhibits the reaction [[Isoproterenol affects glutathione metabolic process] which results in decreased abundance of Glutathione], in Myocardium (PMID 24201307)
- Vincristine inhibits the reaction [[Isoproterenol affects glutathione metabolic process] which results in decreased abundance of Glutathione], in Heart (PMID 25537132)
- Quercetin inhibits the reaction [Vincristine results in decreased glutathione peroxidase activity], in Liver (PMID 36808657)
- Vincristine results in decreased glutathione peroxidase activity, in Liver (PMID 36808657)
- Sumatriptan inhibits the reaction [Vincristine results in decreased inflammatory response], in Sciatic Nerve (PMID 29958920)
- Vincristine results in decreased inflammatory response, in Sciatic Nerve (PMID 29958920)
- Quercetin inhibits the reaction [Vincristine results in increased L-aspartate:2-oxoglutarate aminotransferase activity], in Serum (PMID 36808657)
- Vincristine results in increased L-aspartate:2-oxoglutarate aminotransferase activity, in Serum (PMID 36808657)
- Pregabalin inhibits the reaction [Vincristine results in increased lipid oxidation], in Sciatic Nerve (PMID 26102012)
- Pregabalin inhibits the reaction [[Vincristine results in increased lipid oxidation] which results in increased abundance of Malondialdehyde], in Sciatic Nerve (PMID 26102012)
- Quercetin inhibits the reaction [[Vincristine results in increased lipid oxidation] which results in increased abundance of Malondialdehyde], in Liver (PMID 36808657)
- tetrahydrocurcumin inhibits the reaction [Vincristine results in increased lipid oxidation], in Sciatic Nerve (PMID 26102012)
- tetrahydrocurcumin inhibits the reaction [[Vincristine results in increased lipid oxidation] which results in increased abundance of Malondialdehyde], in Sciatic Nerve (PMID 26102012)
- Vincristine inhibits the reaction [Isoproterenol results in increased lipid oxidation], in Myocardium (PMID 24201307)
- Vincristine inhibits the reaction [Isoproterenol results in increased lipid oxidation], in Heart (PMID 25537132)
- Vincristine inhibits the reaction [[Isoproterenol results in increased lipid oxidation] which results in increased abundance of Lipid Peroxides], in Heart (PMID 25537132)
- Vincristine inhibits the reaction [[Isoproterenol results in increased lipid oxidation] which results in increased abundance of Thiobarbituric Acid Reactive Substances], in Heart (PMID 25537132)
- Vincristine results in increased lipid oxidation, in Sciatic Nerve (PMID 26102012)
- Vincristine results in increased lipid oxidation, in Liver (PMID 36808657)
- [Vincristine results in increased lipid oxidation] which results in increased abundance of Malondialdehyde, in Sciatic Nerve (PMID 26102012)
- [Vincristine results in increased lipid oxidation] which results in increased abundance of Malondialdehyde, in Liver (PMID 36808657)
- Cyclic AMP promotes the reaction [Vincristine affects micronucleus organization], in Erythrocytes, Micronuclei, Chromosome-Defective (PMID 18621143)
- Quercetin inhibits the reaction [Vincristine results in decreased myelination], in Sciatic Nerve, Axons (PMID 33038355)
- Sumatriptan inhibits the reaction [Vincristine results in decreased myelination], in Sciatic Nerve (PMID 29958920)
- Vincristine results in decreased myelination, in Sciatic Nerve (PMID 29958920)
- Vincristine results in decreased myelination, in Sciatic Nerve, Axons (PMID 33038355)
- Vincristine results in increased negative regulation of neuron projection development, in Ganglia, Spinal, Cells, Cultured (PMID 28115644)
- Vincristine inhibits the reaction [Isoproterenol results in increased positive regulation of ATPase-coupled calcium transmembrane transporter activity], in Myocardium (PMID 24201307)
- tetrahydrocurcumin inhibits the reaction [Vincristine results in decreased positive regulation of glutathione peroxidase activity], in Sciatic Nerve (PMID 26102012)
- Vincristine inhibits the reaction [Isoproterenol results in decreased positive regulation of glutathione peroxidase activity], in Myocardium (PMID 24201307)
- Vincristine inhibits the reaction [Isoproterenol results in decreased positive regulation of glutathione peroxidase activity], in Heart (PMID 25537132)
- Vincristine results in decreased positive regulation of glutathione peroxidase activity, in Sciatic Nerve (PMID 26102012)
- Vincristine inhibits the reaction [Isoproterenol results in increased positive regulation of heart rate], in Heart (PMID 25537132)
- Pregabalin inhibits the reaction [Vincristine results in increased positive regulation of nitric oxide biosynthetic process], in Sciatic Nerve (PMID 26102012)
- tetrahydrocurcumin inhibits the reaction [Vincristine results in increased positive regulation of nitric oxide biosynthetic process], in Sciatic Nerve (PMID 26102012)
- Vincristine results in increased positive regulation of nitric oxide biosynthetic process, in Sciatic Nerve (PMID 26102012)
- Vincristine inhibits the reaction [Isoproterenol results in decreased positive regulation of P-type sodium:potassium-exchanging transporter activity], in Myocardium (PMID 24201307)
- Pregabalin inhibits the reaction [Vincristine results in decreased positive regulation of superoxide dismutase activity], in Sciatic Nerve (PMID 26102012)
- tetrahydrocurcumin inhibits the reaction [Vincristine results in decreased positive regulation of superoxide dismutase activity], in Sciatic Nerve (PMID 26102012)
- Vincristine inhibits the reaction [Isoproterenol results in decreased positive regulation of superoxide dismutase activity], in Myocardium (PMID 24201307)
- Vincristine inhibits the reaction [Isoproterenol results in decreased positive regulation of superoxide dismutase activity], in Heart (PMID 25537132)
- Vincristine results in decreased positive regulation of superoxide dismutase activity, in Sciatic Nerve (PMID 26102012)
- Quercetin inhibits the reaction [Vincristine results in decreased superoxide dismutase activity], in Liver (PMID 36808657)
- Vincristine results in decreased superoxide dismutase activity, in Liver (PMID 36808657)
- Pregabalin inhibits the reaction [Vincristine results in decreased transmission of nerve impulse], in Sciatic Nerve (PMID 26102012)
- tetrahydrocurcumin inhibits the reaction [Vincristine results in decreased transmission of nerve impulse], in Sciatic Nerve (PMID 26102012)
- Vincristine results in decreased transmission of nerve impulse, in Sciatic Nerve (PMID 26102012)
- [Cyclosporine results in decreased xenobiotic detoxification by transmembrane export across the plasma membrane] which results in decreased export of Vincristine, in Brain, Endothelial Cells, Cell Line, Transformed (PMID 14675146)
- [Puromycin results in increased xenobiotic detoxification by transmembrane export across the plasma membrane] which results in increased export of Vincristine, in Brain, Endothelial Cells, Cell Line, Transformed (PMID 14675146)
